Organism: Homo sapiens

Regulation collected from pathway and interaction resources:
- AR (Androgen receptor) regulates transcription of [this gene product] [HTRIdb; PMID 20610535]
- GATA2 (Endothelial transcription factor GATA-2) induces transcription of [this gene product] [DoRothEA-A, ENCODE-distal, ORegAnno, PAZAR, DoRothEA confidence A; PMID 22951020]
- TP73 (Tumor protein p73) regulates transcription of [this gene product] [HTRIdb; PMID 21245298]
- Binding partners, no direction known: DVL3 [HPRD, HuRI, IntAct; PMID 16189514, 32296183]; PSME3 [HuRI, IntAct; PMID 25416956, 32296183]

Intercellular roles and location: intracellular

Target: TNFAIP8L1
Identifier: Q8WVP5
Protein name: Tumor necrosis factor alpha-induced protein 8-like protein 1